Peptidoglycan biosynthesis in Borreliella afzelii (strain PKo) (Borrelia afzelii)

Class: Cell wall biogenesis

Member: D-alanine--D-alanine ligase, gene ddl (BAPKO_0203), UniProt Q0SNW3, EC 6.3.2.4
  2 D-alanine + ATP = D-alanyl-D-alanine + ADP + phosphate + H(+) [RHEA:11224]
  Cofactors: Mg(2+), Mn(2+)
  Location: Cytoplasm
  Function: Cell wall formation.
  Evidence for the pathway: by sequence model
Member: Phospho-N-acetylmuramoyl-pentapeptide-transferase, gene mraY (BAPKO_0314), UniProt Q0SNK7, EC 2.7.8.13
  UDP-N-acetyl-alpha-D-muramoyl-L-alanyl-gamma-D-glutamyl-meso-2,6-diaminopimeloyl-D-alanyl-D-alanine + di-trans,octa-cis-undecaprenyl phosphate = di-trans,octa-cis-undecaprenyl diphospho-N-acetyl-alpha-D-muramoyl-L-alanyl-D-glutamyl-meso-2,6-diaminopimeloyl-D-alanyl-D-alanine + UMP [RHEA:28386]
  Cofactors: Mg(2+)
  Location: Cell inner membrane; Multi-pass membrane protein
  Function: Catalyzes the initial step of the lipid cycle reactions in the biosynthesis of the cell wall peptidoglycan: transfers peptidoglycan precursor phospho-MurNAc-pentapeptide from UDP-MurNAc-pentapeptide onto the lipid carrier undecaprenyl phosphate, yielding undecaprenyl-pyrophosphoryl-MurNAc-pentapeptide, known as lipid I.
  Evidence for the pathway: by sequence model
Member: UDP-N-acetylmuramate--L-alanine ligase, gene murC (BAPKO_0870), UniProt Q0SM34, EC 6.3.2.8
  UDP-N-acetyl-alpha-D-muramate + L-alanine + ATP = UDP-N-acetyl-alpha-D-muramoyl-L-alanine + ADP + phosphate + H(+) [RHEA:23372]
  Location: Cytoplasm
  Function: Cell wall formation.
  Evidence for the pathway: by sequence model
Member: UDP-N-acetylmuramoylalanine--D-glutamate ligase, gene murD (BAPKO_0616), UniProt Q0SMS3, EC 6.3.2.9
  UDP-N-acetyl-alpha-D-muramoyl-L-alanine + D-glutamate + ATP = UDP-N-acetyl-alpha-D-muramoyl-L-alanyl-D-glutamate + ADP + phosphate + H(+) [RHEA:16429]
  Location: Cytoplasm
  Function: Cell wall formation. Catalyzes the addition of glutamate to the nucleotide precursor UDP-N-acetylmuramoyl-L-alanine (UMA).
  Evidence for the pathway: by sequence model
Member: UDP-N-acetylmuramyl-tripeptide synthetase, gene murE (BAPKO_0204), UniProt Q0SNW2, EC 6.3.2.-
  Location: Cytoplasm
  Function: Catalyzes the addition of an amino acid to the nucleotide precursor UDP-N-acetylmuramoyl-L-alanyl-D-glutamate (UMAG) in the biosynthesis of bacterial cell-wall peptidoglycan.
  Evidence for the pathway: by sequence model
Member: UDP-N-acetylglucosamine--N-acetylmuramyl-(pentapeptide) pyrophosphoryl-undecaprenol N-acetylglucosamine transferase, gene murG (BAPKO_0815), UniProt Q0SM88, EC 2.4.1.227
  di-trans,octa-cis-undecaprenyl diphospho-N-acetyl-alpha-D-muramoyl-L-alanyl-D-glutamyl-meso-2,6-diaminopimeloyl-D-alanyl-D-alanine + UDP-N-acetyl-alpha-D-glucosamine = di-trans,octa-cis-undecaprenyl diphospho-[N-acetyl-alpha-D-glucosaminyl-(1->4)]-N-acetyl-alpha-D-muramoyl-L-alanyl-D-glutamyl-meso-2,6-diaminopimeloyl-D-alanyl-D-alanine + UDP + H(+) [RHEA:31227]
  Location: Cell inner membrane; Peripheral membrane protein; Cytoplasmic side
  Evidence for the pathway: by sequence model
